# czrA regulon

Organism: Bacillus subtilis 168
Source: SubtiWiki

transcriptional repressor (ArsR family)

Repressed targets (3):
- cadA (BSU_33490), cadmium transporting ATPase
Operon czcD-czcO
  - czcD (BSU_26650), cation exporter (antiporter)
  - czcO (BSU_26640), unknown

Regulator gene: transcriptional regulator (multiple metal-sensing ArsR-SmtB transcriptional repressor favouring Zn2+)
Function: regulation of resistance against toxic metal cations
Locus: BSU_19120
